yihI
Escherichia coli K-12 MG1655, RegulonDB 14.5

Location: 4051347-4051856, forward strand
Promoter sequences: the transcription start is the capital letter

Genes in order:
1. yihI (b3866): Der GTPase-activating protein YihI

Transcription units:
- yihI, from promoter yihIp (sigma70), start -39 from yihI, sequence aaggcgacagagtaatctgtcgccttttttctttgcttgctttctgttagattccgccgcAaatctatactgaataaaacg. Weak evidence.
